Curated lipid reactions of one Saccharomyces cerevisiae S288c enzyme (SwissLipids):

- ATP + CoA + (9Z)-hexadecenoate => diphosphate + (9Z)-hexadecenoyl-CoA + AMP [RHEA:33648]
- ATP + (9Z)-octadecenoate + CoA => (9Z)-octadecenoyl-CoA + diphosphate + AMP [RHEA:33608]
- CoA + ATP + hexadecanoate => hexadecanoyl-CoA + diphosphate + AMP [RHEA:30752]

The entry described above is FAA4 (Long-chain-fatty-acid--CoA ligase 4, P47912), Saccharomyces cerevisiae S288c.